MNXR201200: L-aspartate N-monooxygenase (nitrosuccinate-forming)

Reaction: N,N-dihydroxy-L-aspartate (MNXM1373031) + NADP(+) (MNXM5) + H2O (WATER) = H(+) (MNXM1) + N-hydroxy-L-aspartate (MNXM63809) + O2 (MNXM735438) + NADPH (MNXM738702)
Mass and charge balanced.
Compounds:
- N,N-dihydroxy-L-aspartate (MNXM1373031; chebi:180680), C4H5NO6, charge -2, SMILES O=C([O-])C[C@@H](C(=O)[O-])N(O)O
- NADP(+) (MNXM5; chebi:58349), C21H25N7O17P3, charge -3, SMILES NC(=O)C1=CC=C[N+]([C@@H]2O[C@H](COP(=O)([O-])OP(=O)([O-])OC[C@H]3O[C@@H](N4C=NC5=C4N=CN=C5N)[C@H](OP(=O)([O-])[O-])[C@@H]3O)[C@@H](O)[C@H]2O)=C1
- H2O (WATER; mnx:WATER), H2O, charge 0, SMILES [H]O[H]
- H(+) (MNXM1; mnx:PROTON), H, charge 1, SMILES [H+]
- N-hydroxy-L-aspartate (MNXM63809; chebi:180679), C4H5NO5, charge -2, SMILES O=C([O-])C[C@H](NO)C(=O)[O-]
- O2 (MNXM735438; chebi:15379), O2, charge 0, SMILES O=O
- NADPH (MNXM738702; chebi:57783), C21H26N7O17P3, charge -4, SMILES NC(=O)C1=CN([C@@H]2O[C@H](COP(=O)([O-])OP(=O)([O-])OC[C@H]3O[C@@H](N4C=NC5=C4N=CN=C5N)[C@H](OP(=O)([O-])[O-])[C@@H]3O)[C@@H](O)[C@H]2O)C=CC1
EC numbers: 1.14.13.248 (L-aspartate N-monooxygenase (nitrosuccinate-forming))

The same reaction in each source database:
- KEGG R12909: N-Hydroxy-L-aspartate + NADPH + H+ + Oxygen <=> N,N-Dihydroxy-L-aspartate + NADP+ + H2O
- MetaCyc RXN-22530: N-hydroxy-L-aspartate + dioxygen + NADPH + H+ => N,N-dihydroxy-L-aspartate + NADP+ + H2O
- Rhea 69024: N-hydroxy-L-aspartate + NADPH + O2 + H(+) = N,N-dihydroxy-L-aspartate + NADP(+) + H2O
